DFFB
Type: protein
Organism: Homo sapiens
Identifier: O76075
Protein name: DNA fragmentation factor subunit beta

Curated causal relations that act on it:
- CASP3 (Caspase-3) up-regulates DFFB by cleavage.
  Evidence (PMID 9108473; Homo sapiens): Casp3_ cleaves the 45 kda subunit at two sites to generate an active factor that produces_ dna_ fragmentation
- Caspase 3 complex (complex: CASP3) up-regulates DFFB by cleavage.
  Evidence (PMID 9108473; Homo sapiens): Casp3_ cleaves the 45 kda subunit at two sites to generate an active factor that produces_ dna_ fragmentation
- DFFA (DNA fragmentation factor subunit alpha) down-regulates DFFB by binding.
  Evidence (PMID 9108473; Homo sapiens, HeLa cell): Dff is a heterodimer of 40 kda and 45 kda subunits.